OR51B2 (olfactory receptor, family 51, subfamily B, member 2)
Signalling relations curated in SPIKE. Organism: Homo sapiens.

Member of: Olfactory receptors-F51 (family)